Overview of leucine biosynthesis in A
The leucine biosynthetic pathway is crucial for adaptation to iron starvation and virulence in Aspergillus fumigatus. Thomas Orasch, et al. Virulence. 2019;10(1):925-934. PMC6844326, F1

Overview of leucine biosynthesis in A. fumigatus. As shown in S. cerevisiae [], 2-ketoisovalerate, a common step of the biosynthesis of valine and leucine, is converted by LeuC (α-IPM synthase) to α-IPM. LeuA (α-IPM isomerase) produces β-IPM, which is subsequently converted by Leu2A (dehydrogenase), spontaneous decarboxylation and Bat2 (BCAA aminotransferase) to leucine. The biosynthesis is feedback-inhibited via blocking of LeuC enzymatic activity by the end-product leucine []. The intermediate α-IPM was shown to posttranslationally activate LeuB in S. cerevisiae and A. nidulans [,]. The results of this study indicate that α-IPM also activates LeuB in A. fumigatus including the regulation of BCAA encoding genes, gdhA, and genes involved in adaptation to iron starvation.

Possible Homo sapiens genes, matched automatically to the figure's text: PRRC2A
